HLA-DPB1: pathway-derived functional interactions
Reactome functional interaction network. Organism: Homo sapiens.

HLA-DPB1 acts on [catalysis, same complex, shared input] ZAP70.
HLA-DPB1 acts on [catalysis] GRAP2, LAT, LCP2, PLCG1, PRKCQ.
HLA-DPB1 acts on and is acted on by [catalysis, same complex, shared input] CD247, CD3D, CD3E, CD3G, CD4, HLA-DPA1, HLA-DQA1, HLA-DQA2, HLA-DRA, LCK, TRAC, TRAV19, TRAV29DV5, TRAV8-4, TRBC1, TRBV12-3, TRBV7-9.
HLA-DPB1 acts on and is acted on by [catalysis, shared input] HLA-DQB1, HLA-DQB2, HLA-DRB1, HLA-DRB3, HLA-DRB4, HLA-DRB5.
HLA-DPB1 is acted on by [catalysis, same complex, shared input] DNM2.
HLA-DPB1 is acted on by [catalysis] CD274, CSK, CTSD, CTSF, CTSL, CTSS, CTSV, LGMN, PAG1, PDCD1, PDCD1LG2, PTPN11, PTPN22, PTPN6.
HLA-DPB1 is acted on by [expression control] RAD21.
HLA-DPB1 is functionally linked, without direction, to [catalysis, inhibition] PTPRC, PTPRJ.
HLA-DPB1 is functionally linked, without direction, to [same complex, shared input] AP1B1, AP1G1, AP1M1, AP1M2, AP1S1, AP1S2, AP1S3, AP2A1, AP2A2, AP2B1, AP2M1, AP2S1, ARF1, CANX, CD74, CLTA, CLTC, HLA-DMA, HLA-DMB, HLA-DOA, HLA-DOB, LAG3, SAR1B, SEC13, SEC23A, SEC24A, SEC24B, SEC24C, SEC24D, SEC31A, SH3GL2.
HLA-DPB1 is functionally linked, without direction, to [shared input] ACTR10, ACTR1A, ACTR1B, CAPZA1, CAPZA2, CAPZA3, CAPZB, CENPE, DCTN1, DCTN2, DCTN3, DCTN4, DCTN5, DCTN6, DYNC1H1, DYNC1I1, DYNC1I2, DYNC1LI1, DYNC1LI2, DYNLL1, DYNLL2, KIF11, KIF15, KIF18A, KIF22, KIF23, KIF26A, KIF2A, KIF2B, KIF2C, KIF3A, KIF3B, KIF3C, KIF4A, KIF4B, KIF5A, KIFAP3, KLC1, KLC2, OSBPL1A, RAB7A, RACGAP1, RILP, SPTBN2.
HLA-DPB1 is inhibited by (-) [inhibition] CD101.